Organism: Homo sapiens
Source: DisGeNet, disease

Members (4):
BEST1, IMPG1, IMPG2, PRPH2

Category: Vitelliform Macular Dystrophy